One subsystem of Pseudomonas aeruginosa UCBPP-PA14 (BioModels MODEL2106110001), a genome-scale metabolic model of Pseudomonas aeruginosa UCBPP-PA14: 8 reactions and 20 genes.

1. phenazine-1-carboxylic acid synthesis, step 1, EC 2.6.1.86
   L-Glutamine + Chorismate <=> L-Glutamate + 2-amino-2-deoxyisochorismic acid  (cytosol)
   Genes: phzE1 or phzE2
   KEGG R08956

2. phenazine-1-carboxamide synthetase
   H2O + ATP + L-Glutamine + phenazine-1-carboxylic acid <=> PPi + AMP + L-Glutamate + 2 H+ + phenazine-1-carboxamide  (cytosol)
   Genes: phzH

3. phenazine-1-carboxylic acid synthesis, step 2, EC 3.3.2.15
   H2O + 2-amino-2-deoxyisochorismic acid <=> Pyruvate + H+ + trans-2,3-dihydro-3-hydroxyanthranilic acid  (cytosol)
   Genes: phzD1 or phzD2

4. alanine transaminase
   Pyridoxal phosphate + L-Alanine <=> Pyruvate + Pyridoxamine phosphate  (cytosol)
   Genes: glyA1 or glyA2 or glyA
   Rhea 30023, 30024; MetaNetX MNXR632

5. phenazine-1-carboxylic acid synthesis, step 3
   2 trans-2,3-dihydro-3-hydroxyanthranilic acid <=> 2 H2O + CO2 + 4 H+ + phenazine-1-carboxylic acid  (cytosol)
   Genes: (phzA2 and phzB2 and phzC2 and phzF2 and phzG2) or (phzA1 and phzB1 and phzC1 and phzF1 and phzG1)

6. pyocyanin synthesis, EC 1.14.13.218
   NADH + O2 + H+ + phenazine-1-carboxylic acid <=> H2O + NAD + CO2 + 1-hydroxyphenazine  (cytosol)
   Genes: phzS

7. probable phenazine-specific methyltransferase
   S-Adenosyl-L-methionine + phenazine-1-carboxylic acid <=> S-Adenosyl-homocysteine + 5-methylphenazine-1-carboxylic acid betaine  (cytosol)
   Genes: phzM

8. pyocyanin synthesis
   NADH + O2 + 2 H+ + 5-methylphenazine-1-carboxylic acid betaine <=> H2O + NAD + CO2 + Pyocyanine  (cytosol)
   Genes: phzS
   Note: *PY 04/16/14 Added for the production of the virulence factor pyocyanin. Taken from SEED master list. NOTE: rxn13787 was called also called "pyocyanin synthesis", but I have changed to to "1-hydroxyphenazine synthesis". Also, note it is sometimes spelled pyocyanine. Don't have E.C. number or subsystem info at the moment.

Genes: phzS, phzA2, phzB2, phzC2, phzF2, phzG2, phzA1, phzB1, phzC1, phzF1, phzG1, phzD1, phzD2, phzE1, phzE2, glyA1, glyA2, glyA, phzH, phzM

Subsystem: Phenazine biosynthesis